Pathway: isopentenyl diphosphate biosynthesis via DXP pathway
Organism: Chelativorans sp. (strain BNC1)

Class: Isoprenoid biosynthesis

Sub-pathway: isopentenyl diphosphate from 1-deoxy-D-xylulose 5-phosphate
Step 2 of 6: Bifunctional enzyme IspD/IspF, gene ispDF (Meso_1621), UniProt Q11HV9, EC 2.7.7.60, 4.6.1.12
  2-C-methyl-D-erythritol 4-phosphate + CTP + H(+) = 4-CDP-2-C-methyl-D-erythritol + diphosphate [RHEA:13429]
  4-CDP-2-C-methyl-D-erythritol 2-phosphate = 2-C-methyl-D-erythritol 2,4-cyclic diphosphate + CMP [RHEA:23864]
  Cofactors: a divalent metal cation
  Function: Bifunctional enzyme that catalyzes the formation of 4-diphosphocytidyl-2-C-methyl-D-erythritol from CTP and 2-C-methyl-D-erythritol 4-phosphate (MEP) (IspD), and catalyzes the conversion of 4-diphosphocytidyl-2-C-methyl-D-erythritol 2-phosphate (CDP-ME2P) to 2-C-methyl-D-erythritol 2,4-cyclodiphosphate (ME-CPP) with a corresponding release of cytidine 5-monophosphate (CMP) (IspF).
  Evidence for the pathway: by sequence model
Step 3 of 6: 4-diphosphocytidyl-2-C-methyl-D-erythritol kinase, gene ispE (Meso_0706), UniProt Q11KG9, EC 2.7.1.148
  4-CDP-2-C-methyl-D-erythritol + ATP = 4-CDP-2-C-methyl-D-erythritol 2-phosphate + ADP + H(+) [RHEA:18437]
  Function: Catalyzes the phosphorylation of the position 2 hydroxy group of 4-diphosphocytidyl-2C-methyl-D-erythritol.
  Evidence for the pathway: by sequence model
Step 4 of 6: Bifunctional enzyme IspD/IspF, gene ispDF (Meso_1621), UniProt Q11HV9, EC 2.7.7.60, 4.6.1.12
  2-C-methyl-D-erythritol 4-phosphate + CTP + H(+) = 4-CDP-2-C-methyl-D-erythritol + diphosphate [RHEA:13429]
  4-CDP-2-C-methyl-D-erythritol 2-phosphate = 2-C-methyl-D-erythritol 2,4-cyclic diphosphate + CMP [RHEA:23864]
  Cofactors: a divalent metal cation
  Function: Bifunctional enzyme that catalyzes the formation of 4-diphosphocytidyl-2-C-methyl-D-erythritol from CTP and 2-C-methyl-D-erythritol 4-phosphate (MEP) (IspD), and catalyzes the conversion of 4-diphosphocytidyl-2-C-methyl-D-erythritol 2-phosphate (CDP-ME2P) to 2-C-methyl-D-erythritol 2,4-cyclodiphosphate (ME-CPP) with a corresponding release of cytidine 5-monophosphate (CMP) (IspF).
  Evidence for the pathway: by sequence model
Step 6 of 6: 4-hydroxy-3-methylbut-2-enyl diphosphate reductase, gene ispH (Meso_0748), UniProt Q11KC7, EC 1.17.7.4
  isopentenyl diphosphate + 2 oxidized [2Fe-2S]-[ferredoxin] + H2O = (2E)-4-hydroxy-3-methylbut-2-enyl diphosphate + 2 reduced [2Fe-2S]-[ferredoxin] + 2 H(+) [RHEA:24488]
  dimethylallyl diphosphate + 2 oxidized [2Fe-2S]-[ferredoxin] + H2O = (2E)-4-hydroxy-3-methylbut-2-enyl diphosphate + 2 reduced [2Fe-2S]-[ferredoxin] + 2 H(+) [RHEA:24825]
  Cofactors: [4Fe-4S] cluster
  Evidence for the pathway: by sequence model
